# hsa-miR-187-3p

Organism: Homo sapiens
Source: miRTarBase
Content: experimentally tested microRNA to target interactions; genes are those of the organism named

Repressed targets with strong evidence (7):
- CRMP1 (collapsin response mediator protein 1): Luciferase reporter assay, qRT-PCR, Western blot; PMID 27864146
- FOXA2 (forkhead box A2): Luciferase reporter assay, qRT-PCR, Western blot; PMID 28098868
- BCL6 (BCL6 transcription repressor): Luciferase reporter assay (site GUAUCUGCAGGCAGACACGG, GUAUCCUAAGGCAGCAGUGG); Luciferase reporter assay (site UUUGUAUCUGCAGGC); PMID 26845350, 27073562
- HIPK3 (homeodomain interacting protein kinase 3): Luciferase reporter assay; PMID 24149837
- TNF (tumor necrosis factor): Immunoblot, Luciferase reporter assay, qRT-PCR; PMID 23071313
- CD276 (CD276 molecule): Luciferase reporter assay, qRT-PCR; PMID 23916610
- S100A4 (S100 calcium binding protein A4): Immunofluorescence, Immunohistochemistry, Luciferase reporter assay, qRT-PCR, Western blot; PMID 27544906

Weak evidence from CLASH, PMID 23622248 (3):
- MAD2L2 (mitotic arrest deficient 2 like 2)
- STOML2 (stomatin like 2)
- TUBG1 (tubulin gamma 1)

Weak evidence from HITS-CLIP, PMID 19536157 (1):
- ITPR2 (inositol 1,4,5-trisphosphate receptor type 2)

Weak evidence from HITS-CLIP, PMID 23313552 (1):
INPP5B

Weak evidence from HITS-CLIP, PMID 27418678 (1):
- NDUFB5 (NADH:ubiquinone oxidoreductase subunit B5)

Weak evidence from PAR-CLIP, PMID 21572407 (2):
MRO TOR4A

Weak evidence from PAR-CLIP, PMID 22012620 (1):
- DYRK2 (dual specificity tyrosine phosphorylation regulated kinase 2)

Weak evidence from PAR-CLIP, PMID 23446348 (3):
- CCNB1IP1 (cyclin B1 interacting protein 1)
- VMA22 (vacuolar ATPase assembly factor VMA22)
- CENPA (centromere protein A)

Weak evidence from PAR-CLIP, PMID 23592263 (1):
- LZIC (leucine zipper and CTNNBIP1 domain containing)

Weak evidence from PAR-CLIP, PMID 26701625 (1):
MNT

Weak evidence from PAR-CLIP, PMID 27292025 (2):
CCPG1, GIPC1
